MNXR155561: Diacylglycerol acylhydrolase (18:0/14:0)

Reaction: 1,2-Diacyl-sn-glycerol(18:0/14:0) + H2O = 1-monoacylglycerol (18:0) + tetradecanoate
Not balanced or not checked.
Compounds:
- 1,2-Diacyl-sn-glycerol(18:0/14:0) (MNXM1091532; biggM:12dgr180140)
- H2O (WATER; mnx:WATER), H2O, charge 0, SMILES [H]O[H]
- 1-monoacylglycerol (18:0) (MNXM147679; biggM:mag180)
- tetradecanoate (MNXM314; chebi:30807), C14H27O2, charge -1, SMILES CCCCCCCCCCCCCC(=O)[O-]

The same reaction in each source database:
- BiGG DAGAH_STC_MYRS_c (Diacylglycerol acylhydrolase (18:0/14:0)): H+ + Tetradecanoate (n-C14:0) + 1-monoacylglycerol (18:0) = H2O H2O + 1,2-Diacyl-sn-glycerol(18:0/14:0)
